Kinetic measurements of one enzymatic reaction
Amycolatopsis sp.: dye decolorizing peroxidase (EC 1.11.1.19), dyp2 (K7N5M8). Source: Identification and characterization of a multifunctional dye peroxidase from a lignin-reactive bacterium (PMID 23054399).
  forward direction; rate law Michaelis-Menten; recombinant; pH 4.5, 25 °C; kcat 34 ± 1 s^-1, kcat/Km(Reactive blue 5) 7.1e+05 ± 9e+04 M^-1 s^-1, concentration(Reactive blue 5) 1e-05 to 0.0002 M, Km(Reactive blue 5) 4.8e-05 ± 6e-06 M, concentration(H2O2) 0.0005 M, concentration(unknown compound) 4.1e-08 M

Reaction: 2 H2O2 + Reactive blue 5 <-> 2 H2O + Phthalate + 3-((4-Amino-6-chloro-1,3,5-triazin-2-yl)amino)benzenesulfonate + 2,2'-Disulfonyl azobenzene (SABIO-RK)
KEGG Reaction: R10915
MetaNetX Reaction: MNXR114226